# SASH1
Organism: Homo sapiens
Identifier: O94885
Protein name: SAM and SH3 domain-containing protein 1

Regulation collected from pathway and interaction resources:
- Signalling regulators without a cited paper, each acts on SASH1: LATS1 [PhosphoSite]
- E2F4 (Transcription factor E2F4) regulates transcription of SASH1 [HTRIdb; PMID 17531812]
- FOXA1 (Hepatocyte nuclear factor 3-alpha) regulates transcription of SASH1 [PAZAR, ReMap, DoRothEA confidence B; PMID 21572391]
- FOXP3 (Forkhead box protein P3) regulates transcription of SASH1 [HTRIdb; PMID 20554955]
- Phosphorylation at Ser407 by LATS1 [PhosphoSite]
- Binding partners, no direction known: IKBKB [BioGRID, InnateDB; PMID 23776175]; NCK1 [DOMINO, SPIKE; PMID 17474147]

Intercellular roles and location: intracellular